SOX7 (SRY (sex determining region Y)-box 7)
Signalling relations curated in SPIKE. Organism: Homo sapiens.

Interacts with: SMAD7 (Y2H) [PMID 15231748]; SMAD5 (Y2H) [PMID 15231748]